GMP biosynthesis via salvage pathway in Yersinia pseudotuberculosis serotype O:1b (strain IP 31758)

Class: Purine metabolism

Sub-pathway: GMP from guanine
Step 1 of 1: Xanthine-guanine phosphoribosyltransferase, gene gpt (YpsIP31758_3153), UniProt A7FLI5, EC 2.4.2.-, 2.4.2.22
  guanine + 5-phospho-alpha-D-ribose 1-diphosphate => GMP + diphosphate [RHEA:25424]
  xanthine + 5-phospho-alpha-D-ribose 1-diphosphate => XMP + diphosphate [RHEA:10800]
  hypoxanthine + 5-phospho-alpha-D-ribose 1-diphosphate => IMP + diphosphate [RHEA:17973]
  Cofactors: Mg(2+)
  Location: Cell inner membrane; Peripheral membrane protein
  Function: Purine salvage pathway enzyme that catalyzes the transfer of the ribosyl-5-phosphate group from 5-phospho-alpha-D-ribose 1-diphosphate (PRPP) to the N9 position of the 6-oxopurines guanine and xanthine to form the corresponding ribonucleotides GMP (guanosine 5'-monophosphate) and XMP (xanthosine 5'-monophosphate), with the release of PPi. To a lesser extent, also acts on hypoxanthine.
  Evidence for the pathway: by sequence model
